tetracosanoyl-CoA + H2O = tetracosanoate + CoA + H(+)
Rhea reaction RHEA:40787

Left side:
- tetracosanoyl-CoA [tetracosanoyl-CoA(4−)]: CHEBI:65052; formula C45H78N7O17P3S, charge -4; SMILES CCCCCCCCCCCCCCCCCCCCCCCC(=O)SCCNC(=O)CCNC(=O)[C@H](O)C(C)(C)COP(=O)([O-])OP(=O)([O-])OC[C@H]1O[C@@H](n2cnc3c(N)ncnc32)[C@H](O)[C@@H]1OP(=O)([O-])[O-]
- H2O [water]: CHEBI:15377; formula H2O, charge 0; SMILES O
Right side:
- tetracosanoate: CHEBI:31014; formula C24H47O2, charge -1; SMILES CCCCCCCCCCCCCCCCCCCCCCCC(=O)[O-]
- CoA [coenzyme A(4−)]: CHEBI:57287; formula C21H32N7O16P3S, charge -4; SMILES CC(C)(COP(=O)([O-])OP(=O)([O-])OC[C@H]1O[C@@H](n2cnc3c(N)ncnc32)[C@H](O)[C@@H]1OP(=O)([O-])[O-])[C@@H](O)C(=O)NCCC(=O)NCCS
- H(+) [hydron]: CHEBI:15378; formula H, charge 1; SMILES [H+]
Reaction SMILES (left to right): CCCCCCCCCCCCCCCCCCCCCCCC(=O)SCCNC(=O)CCNC(=O)[C@H](O)C(C)(C)COP(=O)([O-])OP(=O)([O-])OC[C@H]1O[C@@H](N2C=NC3=C2N=CN=C3N)[C@H](O)[C@@H]1OP(=O)([O-])[O-].[H]O[H]>>CCCCCCCCCCCCCCCCCCCCCCCC(=O)[O-].CC(C)(COP(=O)([O-])OP(=O)([O-])OC[C@H]1O[C@@H](N2C=NC3=C2N=CN=C3N)[C@H](O)[C@@H]1OP(=O)([O-])[O-])[C@@H](O)C(=O)NCCC(=O)NCCS.[H+]
Status: approved, chemically balanced.
Gene Ontology function: GO:0052817 very long-chain fatty acyl-CoA hydrolase activity
Specific form of: a very long-chain fatty acyl-CoA + H2O = a very long-chain fatty acid + CoA + H(+) (RHEA:67072)

Enzymes curated in Swiss-Prot (10 proteins, 3 organisms):
- Homo sapiens (Human): ABCD3, ATP-binding cassette sub-family D member 3 (P28288; physiological direction left-to-right; curator inference; PMID:39223112); ABCD1, ATP-binding cassette sub-family D member 1 (P33897; physiological direction left-to-right; experimental; PMID:33500543); BAAT, Bile acid-CoA:amino acid N-acyltransferase (Q14032; physiological direction left-to-right; experimental; PMID:12810727)
- Mus musculus (Mouse): Abcd1, ATP-binding cassette sub-family D member 1 (P48410; physiological direction left-to-right; by similarity); Abcd3, ATP-binding cassette sub-family D member 3 (P55096; physiological direction left-to-right; by similarity); Baat, Bile acid-CoA:amino acid N-acyltransferase (Q91X34; physiological direction left-to-right; by similarity); Acot3, Acyl-coenzyme A thioesterase 3 (Q9QYR7; physiological direction left-to-right; experimental; PMID:15007068)
- Rattus norvegicus (Rat): Abcd1, ATP-binding cassette sub-family D member 1 (D3ZHR2; physiological direction left-to-right; by similarity); Abcd3, ATP-binding cassette sub-family D member 3 (P16970; physiological direction left-to-right; by similarity); Baat, Bile acid-CoA:amino acid N-acyltransferase (Q63276; physiological direction left-to-right; by similarity)

Literature: PMID:15007068, PMID:12810727
